Selenocysteinyl-tRNA(Sec) biosynthesis in Rhodospirillum centenum (strain ATCC 51521 / SW)

Class: Aminoacyl-tRNA biosynthesis

Sub-pathway: L-seryl-tRNA(Sec) from L-serine and tRNA(Sec)
Step 1 of 1: Serine--tRNA ligase, gene serS (RC1_1034), UniProt B6ISM1, EC 6.1.1.11
  tRNA(Ser) + L-serine + ATP = L-seryl-tRNA(Ser) + AMP + diphosphate + H(+) [RHEA:12292]
  tRNA(Sec) + L-serine + ATP = L-seryl-tRNA(Sec) + AMP + diphosphate + H(+) [RHEA:42580]
  Location: Cytoplasm
  Function: Catalyzes the attachment of serine to tRNA(Ser). Is also able to aminoacylate tRNA(Sec) with serine, to form the misacylated tRNA L-seryl-tRNA(Sec), which will be further converted into selenocysteinyl-tRNA(Sec).
  Evidence for the pathway: by sequence model
